AMP biosynthesis via de novo pathway in Bacillus cereus (strain ATCC 10987 / NRS 248)

Class: Purine metabolism

Sub-pathway: AMP from IMP
Step 1 of 2: Adenylosuccinate synthetase, gene purA (BCE_5617), UniProt Q72WW1, EC 6.3.4.4
  IMP + L-aspartate + GTP = N(6)-(1,2-dicarboxyethyl)-AMP + GDP + phosphate + 2 H(+) [RHEA:15753]
  Cofactors: Mg(2+)
  Location: Cytoplasm
  Evidence for the pathway: by sequence model
